gamma-glutamylamine cyclotransferase
Rhea reaction RHEA:16961

Enzyme classification: EC 4.3.2.8, gamma-glutamylamine cyclotransferase
Equation: epsilon-(gamma-L-glutamyl)-L-lysine = 5-oxo-L-proline + L-lysine
Left side:
- epsilon-(gamma-L-glutamyl)-L-lysine [ε-(γ-glutamyl)lysine dizwitterion]: CHEBI:133752; formula C11H21N3O5, charge 0; SMILES [NH3+][C@@H](CCCCNC(=O)CC[C@H]([NH3+])C(=O)[O-])C(=O)[O-]
Right side:
- 5-oxo-L-proline [5-oxo-L-prolinate]: CHEBI:58402; formula C5H6NO3, charge -1; SMILES O=C1CC[C@@H](C(=O)[O-])N1
- L-lysine [L-lysinium(1+)]: CHEBI:32551; formula C6H15N2O2, charge 1; SMILES [NH3+]CCCC[C@H]([NH3+])C(=O)[O-]
Reaction SMILES (left to right): [NH3+][C@@H](CCCCNC(=O)CC[C@H]([NH3+])C(=O)[O-])C(=O)[O-]>>O=C1CC[C@@H](C(=O)[O-])N1.[NH3+]CCCC[C@H]([NH3+])C(=O)[O-]
Status: approved, chemically balanced.
Gene Ontology function: GO:0061929 gamma-glutamylaminecyclotransferase activity
Cross-references: MetaCyc RXN-19023; KEGG R11862

Enzymes curated in Swiss-Prot (8 proteins, 6 organisms):
- Homo sapiens (Human): GGACT, Gamma-glutamylaminecyclotransferase (Q9BVM4; experimental; PMID:20110353)
- Bos taurus (Bovine): GGACT, Gamma-glutamylaminecyclotransferase (Q0VFX9; by similarity)
- Danio rerio (Zebrafish) (Brachydanio rerio): ggact.1, Gamma-glutamylaminecyclotransferase A (A0JMM9; by similarity); ggact.3, Gamma-glutamylaminecyclotransferase C (A3KNL6; by similarity); ggact.2, Gamma-glutamylaminecyclotransferase B (Q66I06; by similarity)
- Mus musculus (Mouse): Ggact, Gamma-glutamylaminecyclotransferase (Q923B0; by similarity)
- Rattus norvegicus (Rat): Ggact, Gamma-glutamylaminecyclotransferase (Q4KM86; by similarity)
- Xenopus laevis (African clawed frog): ggact, Gamma-glutamylaminecyclotransferase (Q66KX0; by similarity)

Literature: PMID:6107907, PMID:20110353
